Slamf8 (MGI:MGI:1921998)
GO-CAM causal activity model. Organism: Mus musculus.

Annotated activities:
- Slamf8 has identical protein binding [direct assay: PMID 25799045]
- Slamf8 acts causally upstream of or within regulation of kinase activity [mutant phenotype: PMID 22593622]
- Slamf8 acts causally upstream of or within obsolete regulation of NAD(P)H oxidase activity [mutant phenotype: PMID 22593622]
- Slamf8 acts causally upstream of or within negative regulation of neutrophil migration [mutant phenotype: PMID 25799045]
- Slamf8 acts causally upstream of or within phagosome acidification [mutant phenotype: PMID 22593622]
- Slamf8 acts causally upstream of or within negative regulation of macrophage chemotaxis [mutant phenotype: PMID 25799045]
- Slamf8 acts causally upstream of or within negative regulation of monocyte chemotaxis [mutant phenotype: PMID 25799045]
- Slamf8 acts causally upstream of or within cellular response to xenobiotic stimulus [mutant phenotype: PMID 22593622]
- Slamf8 acts causally upstream of or within defense response to bacterium [mutant phenotype: PMID 22593622]
- Slamf8 acts causally upstream of or within negative regulation of dendritic cell chemotaxis [mutant phenotype: PMID 25799045]
- Slamf8 acts causally upstream of or within negative regulation of respiratory burst involved in inflammatory response [mutant phenotype: PMID 25799045]
- Slamf8 acts causally upstream of or within leukocyte chemotaxis involved in inflammatory response [mutant phenotype: PMID 25799045]
- Slamf8 has signaling receptor activity [direct assay: PMID 25799045]